sibB
Escherichia coli K-12 MG1655, sRNATarBase 3

Regulator gene: ncRNA

Repressed targets (1):
- ibsB, putative toxic peptide IbsB: mRNA target
